Caption: Correlation among different risk factors and the structural equation model. (A) The correlation analysis between various risk factors and PSCI revealed significant associations with peripheral inflammation biomarkers (e.g., neutrophils, MMP-9, and IL-18), imaging markers (e.g., DMTS, DWMH, and brain atrophy), and clinical outcomes. For instance, education level was negatively correlated with PSCI (r = −0.36), whereas neutrophil count, MMP-9, and IL-18 levels were positively correlated (r = 0.18, 0.17, and 0.17, respectively). A color gradient indicates the strength of the correlation: blue represents positive correlations, and red represents negative correlations (*p < 0.05, **p < 0.01, ***p < 0.001). (B) The structural equation model. Blue and red arrows indicate positive and negative relationships, respectively. Solid lines indicate significant (p < 0.05), while dashed lines indicate non-significant relationships. Numbers near the pathway arrows represent standardized path coefficients (*p < 0.05, **p < 0.01, ***p < 0.001). DMTS, diameter of maximum transverse section; DWMH, deep white matter hyperintensities; IL-18, interleukin-18; MIP-1α, macrophage inflammatory protein-1α; MMP-9, matrix metalloproteinase-9; NE, neutrophil; NIAS, number of intracranial arterial stenosis; NIHSS, National Institutes of Health Stroke Scale; PSCI, post-stroke cognitive impairment
Paper: Plasma inflammatory cytokines are associated with cognitive impairment after acute minor ischemic stroke and transient ischemic attack. PanPan Zhao, et al. Front Immunol. 2025;16(NA). PMC12353376, F3
Pathway figure: Correlation among different risk factors and the structural equation model
